MNXR123666: reaction in the MetaNetX namespace

Reaction: 2 a reduced two electron carrier (MNXM36) + norcotinine (MNXM741162) = (S)-nornicotine (MNXM738480) + 2 Acceptor (MNXM8975) + H2O (WATER)
Not balanced or not checked.
Compounds:
- a reduced two electron carrier (MNXM36; metacycM:Donor-H2), H4*, charge 0, SMILES [H][*]([H])([H])[H]
- norcotinine (MNXM741162; metacycM:CPD-2749), C9H10N2O, charge 0, SMILES O=C1CC[C@@H](C2=CN=CC=C2)N1
- (S)-nornicotine (MNXM738480; chebi:190184), C9H13N2, charge 1, SMILES C1=CC([C@@H]2CCC[NH2+]2)=CN=C1
- Acceptor (MNXM8975; keggC:C00028)
- H2O (WATER; mnx:WATER), H2O, charge 0, SMILES [H]O[H]

The same reaction in each source database:
- MetaCyc RXN66-103: (S)-nornicotine + H2O + 2 an oxidized electron carrier => norcotinine + 2 a reduced two electron carrier + H+
- ModelSEED rxn45575: H2O + Nornicotine + 2 Acceptor = H+ + demethylcotinine + 2 Donor-H2
